3,4,5,4'-tetramethoxystilbene
Mus musculus, Comparative Toxicogenomics Database, MeSH C482492

3,4,5,4'-tetramethoxystilbene results in decreased expression of mRNA:
- Abcg8, Acaca, Bax, Fasn, G6pc1, Mdm2, Scd1, Srebf1 (PMID 31170421)

3,4,5,4'-tetramethoxystilbene results in increased expression of mRNA:
- Akr1b7, Cyp2b10, Cyp2c29, Cyp2c55, Gadd45b, Mki67, Nr1i3, Ugt2b34 (PMID 31170421)

3,4,5,4'-tetramethoxystilbene affects the expression of mRNA:
- Cyp2b10 (PMID 31170421)

Interactions in context:
- Androstenols inhibits the reaction [3,4,5,4'-tetramethoxystilbene results in increased expression of NR1I3 mRNA] (PMID 31170421)

Effects on cell and tissue processes:
- 3,4,5,4'-tetramethoxystilbene results in increased activation of cysteine-type endopeptidase activity involved in apoptotic process, in Hepatocytes, Cell Line (PMID 31170421)
- 3,4,5,4'-tetramethoxystilbene results in decreased cell population proliferation, in Hepatocytes, Cell Line (PMID 31170421)
- 3,4,5,4'-tetramethoxystilbene results in decreased cellular metabolic process, in Hepatocytes, Cell Line (PMID 31170421)
